MTFR1
Organism: Homo sapiens
Identifier: Q15390
Protein name: Mitochondrial fission regulator 1

Regulation collected from pathway and interaction resources:
ATM (Serine-protein kinase ATM) acts on MTFR1 [SPIKE; PMID 17525332]
Binding partners, no direction known: DIABLO [HINT, HuRI, IntAct; PMID 33961781, 32296183]; PIN1 [HPRD, SPIKE; PMID 16169070, 17145710]

Intercellular roles and location: intracellular